Pathway: dimethylallyl diphosphate biosynthesis
Organism: Xanthomonas campestris pv. campestris (strain B100)

Class: Isoprenoid biosynthesis

Sub-pathway: dimethylallyl diphosphate from (2E)-4-hydroxy-3-methylbutenyl diphosphate
Step 1 of 1: 4-hydroxy-3-methylbut-2-enyl diphosphate reductase, gene ispH (xcc-b100_3181), UniProt B0RY26, EC 1.17.7.4
  isopentenyl diphosphate + 2 oxidized [2Fe-2S]-[ferredoxin] + H2O = (2E)-4-hydroxy-3-methylbut-2-enyl diphosphate + 2 reduced [2Fe-2S]-[ferredoxin] + 2 H(+) [RHEA:24488]
  dimethylallyl diphosphate + 2 oxidized [2Fe-2S]-[ferredoxin] + H2O = (2E)-4-hydroxy-3-methylbut-2-enyl diphosphate + 2 reduced [2Fe-2S]-[ferredoxin] + 2 H(+) [RHEA:24825]
  Cofactors: [4Fe-4S] cluster
  Function: Catalyzes the conversion of 1-hydroxy-2-methyl-2-(E)-butenyl 4-diphosphate (HMBPP) into a mixture of isopentenyl diphosphate (IPP) and dimethylallyl diphosphate (DMAPP). Acts in the terminal step of the DOXP/MEP pathway for isoprenoid precursor biosynthesis.
  Evidence for the pathway: by sequence model
